Candidate Homo sapiens genes, from OCR of the figure and alias matching: CYP19A1, CYP11B1, CYP11B2, CYP17A1, STAR, CYP11A1, TSPO, CYP27A1, CYP8B1, CYP7B1

Caption: De novo synthesis of steroids, oxysterols, and bile acids from cholesterol. A, various specialized tissues can use cholesterol as the building block for the synthesis of steroid hormones, oxysterols, or bile acids. Cholesterol endogenously synthesized through the mevalonate pathway is transported by TSPO and STAR into the inner mitochondrial membrane, where it can be converted to the steroid pregnenolone or the oxysterol 27HC by CYP11A1 or CYP27A1, respectively. Pregnenolone is the precursor of all of the other steroids (e.g. aldosterone and cortisol in adrenal glands or sex steroids in gonads). The oxysterol 27HC serves as an intermediate for bile acid synthesis in hepatic cells. B, Oil Red O staining of lipid droplets in 3T3-L1 cells during differentiation (magnification, ×40).
Paper: De Novo Synthesis of Steroids and Oxysterols in Adipocytes. Jiehan Li, et al. J Biol Chem. 2014 Jan 10;289(2):747-764. PMC3887202, F1
Pathway figure: De novo synthesis of steroids, oxysterols, and bile acids from cholesterol
